Fatty acid reduction for biolumincescence in Photobacterium leiognathi

Class: Lipid metabolism

Member: Long-chain acyl-protein thioester reductase 1, gene luxC, UniProt Q03324, EC 1.2.1.50
  a long-chain fatty aldehyde + NADP(+) + CoA = a long-chain fatty acyl-CoA + NADPH + H(+) [RHEA:15437]
Member: Long-chain acyl-protein thioester reductase 2, gene luxC, UniProt P29236, EC 1.2.1.50
  a long-chain fatty aldehyde + NADP(+) + CoA = a long-chain fatty acyl-CoA + NADPH + H(+) [RHEA:15437]
  Function: LuxC is the fatty acid reductase enzyme responsible for synthesis of the aldehyde substrate for the luminescent reaction catalyzed by luciferase.
Member: Acyl transferase, gene luxD, UniProt P21309, EC 2.3.1.-
  Function: Acyl transferase is part of the fatty acid reductase system required for aldehyde biosynthesis; it produces fatty acids for the luminescent reaction.
  Evidence for the pathway: by sequence model
Member: Acyl transferase, gene luxD, UniProt Q06878, EC 2.3.1.-
  Function: Acyl transferase is part of the fatty acid reductase system required for aldehyde biosynthesis; it produces fatty acids for the luminescent reaction.
  Evidence for the pathway: by sequence model
Member: Long-chain-fatty-acid--luciferin-component ligase, gene luxE, UniProt P29334, EC 6.2.1.19
  a long-chain fatty acid + L-cysteinyl-[protein] + ATP = an S-(long-chain fatty acyl)-L-cysteinyl-[protein] + AMP + diphosphate [RHEA:20101]
  Function: Acyl-protein synthetase activates tetradecanoic acid. It is a component of the fatty acid reductase complex responsible for converting tetradecanoic acid to the aldehyde which serves as substrate in the luciferase-catalyzed reaction.
